Regulon: IscR regulon
Species: Erythrobacter litoralis HTCC2594
Database: RegPrecise 3
Biological process: Iron-sulfur cluster biogenesis
Effector: Iron-sulfur cluster redox state
Regulator family: Rrf2
Regulator locus tag: ELI_12790
Regulog: IscR - Sphingomonadales
Regulator type: Transcription factor
Regulation mode: activator (repressor)
Size: 11 genes in 1 operons
Method: comparative genomics reconstruction; positions are relative to the first gene's start codon

Regulated operons:
Operon iscR-sufB-ELI_12780-ycjD-ELI_12770-ELI_12765-sufC-sufD-sufS-sufT-sufA
  Site: AAATCGGAACGATTTGGTCCGATTT at -40 (score 7)
  iscR (ELI_12790): Iron-sulfur cluster regulator IscR
  sufB (ELI_12785): Iron-sulfur cluster assembly protein SufB
  ELI_12780: Hypothetical protein
  ycjD (ELI_12775): Conserved hypothetical protein
  ELI_12770: Hypothetical protein
  ELI_12765: Conserved hypothetical protein
  sufC (ELI_12760): Iron-sulfur cluster assembly ATPase protein SufC
  sufD (ELI_12755): Iron-sulfur cluster assembly protein SufD
  sufS (ELI_12750): Cysteine desulfurases, SufS subfamily
  sufT (ELI_12745): Iron sulfur cluster assembly protein SufT
  sufA (ELI_12740): Iron binding protein SufA for iron-sulfur cluster assembly
